A KEGG reference pathway (all organisms)

Orthologs on the map
* insulysin (IDE, ide, K01408) [EC 3.4.24.56]: human IDE; budding yeast STE23
* tumor necrosis factor receptor superfamily member 14 (TNFRSF14, HVEM, K05152): human TNFRSF14
* poliovirus receptor-related protein 1 (NECTIN1, PVRL1, K06081): human NECTIN1
* integrin alpha 5 (ITGA5, CD49e, K06484): human ITGA5
* integrin beta 3 (ITGB3, CD61, K06493): human ITGB3
* poliovirus receptor-related protein 2 (NECTIN2, PVRL2, K06531): human NECTIN2
* insulin-like growth factor 2 receptor (IGF2R, CD222, K06564): human IGF2R
* paired immunoglobulin-like type 2 receptor (PILR, K15411): human PILRB, PILRA
* Herpesviridae envelope glycoprotein B (gB, K19255)
* Simplexvirus envelope glycoprotein C (gC, K19256)
* Herpesviridae envelope glycoprotein M (gM, UL10, K19257)
* Simplexvirus envelope glycoprotein D (gD, K19264)
* Simplexvirus envelope glycoprotein H (gH, UL22, K19434)
* Simplexvirus envelope glycoprotein L (gL, UL1, K19435)
* Simplexvirus ICP47 protein (US12, K19446)
* Herpesviridae large tegument protein deneddylase (UL36, UL48, K21075) [EC 3.4.19.12, 3.4.22.-]
* Simplexvirus envelope glycoprotein G (gG, K23382)
* Herpesviridae envelope glycoprotein E (gE, US8, K24958)
* Herpesviridae major capsid protein (VP5, UL19, K26014)
* Herpesviridae triplex capsid protein 1 (VP19C, UL38, K26015)
* Herpesviridae triplex capsid protein 2 (VP23, UL18, K26016)
* Herpesviridae capsid vertex component 1 (UL17, K26017)
* Herpesviridae capsid vertex component 2 (UL25, K26018)
* Herpesviridae small capsomere-interacting protein (VP26, UL35, K26019)
* Herpesviridae portal protein (UL6, K26020)
* Herpesviridae inner tegument protein (UL37, K26021) [EC 3.5.1.-, 3.5.1.44]
* Herpesviridae cytoplasmic envelopment protein 1 (UL7, K26022)
* Herpesviridae tegument protein UL51 (UL51, K26023)
* Herpesviridae envelope glycoprotein I (gI, US7, K26024)
* Simplexvirus envelope glycoprotein N (gN, UL49.5, K26026)
* Herpesviridae envelope glycoprotein K (gK, UL53, K26027)
* Simplexvirus envelope glycoprotein J (gJ, US5, K26028)

Name of this pathway: Virion - Herpesvirus
KEGG reference pathway map03266
Class: Genetic Information Processing > Information processing in viruses

Related pathways
* Herpes simplex virus 1 infection (map05168)

Cross-references
* PDB: 6CGR 1NO7 6OD7 6ODM 5V2S 3M1C 4TT1 6T5A

References
* Heming JD et al. Herpesvirus Capsid Assembly and DNA Packaging. Adv Anat Embryol Cell Biol 223:119-142 (2017) doi:10.1007/978-3-319-53168-7_6
* Dai X and Zhou ZH. Structure of the herpes simplex virus 1 capsid with associated tegument protein complexes. Science 360:eaao7298 (2018) doi:10.1126/science.aao7298
* Liu YT et al. Cryo-EM structures of herpes simplex virus type 1 portal vertex and packaged genome. Nature 570:257-261 (2019) doi:10.1038/s41586-019-1248-6
* Cooper RS et al. Structural basis for membrane anchoring and fusion regulation of the herpes simplex virus fusogen gB. Nat Struct Mol Biol 25:416-424 (2018) doi:10.1038/s41594-018-0060-6
* Chowdary TK et al. Crystal structure of the conserved herpesvirus fusion regulator complex gH-gL. Nat Struct Mol Biol 17:882-8 (2010) doi:10.1038/nsmb.1837
* Connolly SA et al. The structural basis of herpesvirus entry. Nat Rev Microbiol 19:110-121 (2021) doi:10.1038/s41579-020-00448-w
* PubMed ids linked to this entry: 20601960, 28528442, 29622628, 29728654, 31142842, 33087881
